Pathway figure: JNK involvement in motor neuron diseases
Paper: JNK Signaling Pathway Involvement in Spinal Cord Neuron Development and Death. Roberta Schellino, et al. Cells. 2019 Dec;8(12):1576. PMC6953032, F4

Caption: JNK involvement in motor neuron diseases. MN diseases are characterized by a partial degradation of nerve terminals and motor neuron junctions at the early stages. Within these MN pathologies, a role of JNK pathway has been demonstrated in amyotrophic lateral sclerosis (A) and spinal muscular atrophy (B). Abbreviations: MNs, motor neurons; NMJ, neuromuscular junctions; JNK, c-Jun amino-terminal kinase; MKK4/7, mitogen-activated protein kinase kinase 4/7; DLK, dual leucine zipper kinase; TNFα, tumor necrosis factor alpha; TAK1, transforming growth factor beta-activated kinase 1; MEKK-1, mitogen-activated protein kinase kinase kinase-1; ASK1, apoptosis signal-regulating kinase1.
